MED17 (Homo sapiens): relations recorded in Comparative Toxicogenomics Database
Gene-to-gene relations here were derived automatically, often by joining two papers through a shared chemical. They need not mean that one gene acts on the other.

MED17 has its expression controlled by NOG [PMID 27188386].
MED17 is affected by (-)-demecolcine [PMID 23649840]; N(alpha)-methyl-L-tryptophan [PMID 31054353]; Resveratrol [PMID 23557933]; Zinc deficiency [PMID 18593933]; benzo[a]pyrene [PMID 26238291]; benzo[a]pyrene diol epoxide I [PMID 19150397]; caffeine [PMID 35688186]; carbamazepine [PMID 24752500]; cobalt dichloride [PMID 19376846]; copper(II) sulfate [PMID 19549813]; crocidolite asbestos [PMID 17331233]; cyclosporin A [PMID 20106945]; diclofenac [PMID 24752500]; dioxygen [PMID 24236059]; dorsomorphin [PMID 27188386]; doxorubicin [PMID 29803840]; formaldehyde [PMID 20655997]; lead(0) [PMID 28903495]; methylmercury chloride [PMID 23179753, 27188386]; sodium arsenite [PMID 28589171]; thimerosal [PMID 27188386]; trichostatin A [PMID 24935251]; valproic acid [PMID 23179753, 24935251, 25979313, 26272509, 27188386].